Measured equilibrium constants and enthalpies of enzyme-catalysed reactions
(R)-glycerate(aq) + NAD(aq) = hydroxypyruvate(aq) + NADH(aq)
  Holzer H.; Holldorf A.; Biochem. Z.; 329 292 (1957). Method: spectrophotometry. Buffer: Tris or diethanolamine.
  - K' 3.7E-06, T 296.15 K, pH 7, rating C
  - K' 8.57E-06, T 296.15 K, pH 7.4, rating C
  - K' 9.34E-05, T 296.15 K, pH 8.4, rating C
  - K' 0.000163, T 296.15 K, pH 8.8, rating C
  - K' 0.000465, T 296.15 K, pH 9, rating C
  - K' 2.49E-05, T 296.15 K, pH 7.8, rating C
  - K' 0.00071, T 296.15 K, pH 9.4, rating C
  - K' 2.73E-05, T 296.15 K, pH 8, rating C
(R)-glycerate(aq) + NAD(aq) = hydroxypyruvate(aq) + NADH(aq)
  Guynn R.W.; Arch. Biochem. Biophys.; 218 14 (1982). Method: spectrophotometry. Buffer: potassium phosphate (0.025 mol dm-3).
  - K' 3.79E-06, T 298.15 K, pH 6.99, I 0.25 M, rating A
  - K' 3.36E-06, T 298.15 K, pH 6.96, I 0.25 M, rating A
  - K' 6.91E-06, T 298.15 K, pH 7.22, I 0.25 M, rating A
  - K' 2.17E-05, T 298.15 K, pH 7.72, I 0.25 M, rating A
  - K' 3.28E-05, T 298.15 K, pH 7.8, I 0.25 M, rating A
  - K' 1.15E-06, T 298.15 K, pH 6.41, I 0.25 M, rating A
  - K' 9.49E-07, T 298.15 K, pH 6.49, I 0.25 M, rating A
  - K' 4.54E-06, T 298.15 K, pH 7.03, I 0.25 M, rating A
  - K' 4.36E-06, T 298.15 K, pH 7.03, I 0.25 M, rating A
  - K' 6.1E-05, T 298.15 K, pH 8.05, I 0.25 M, rating A
  - K' 4.11E-06, T 298.15 K, pH 6.98, I 0.25 M, rating A
  - K' 3.82E-06, T 298.15 K, pH 6.98, I 0.25 M, rating A
  - K' 3.84E-06, T 298.15 K, pH 6.98, I 0.25 M, rating A
  - K' 3.72E-06, T 298.15 K, pH 6.96, I 0.25 M, rating A
  - K' 3.77E-06, T 298.15 K, pH 6.98, I 0.25 M, rating A
  - K' 4.13E-06, T 298.15 K, pH 6.97, I 0.25 M, rating A
  - K' 4.52E-06, T 311.15 K, pH 7, I 0.5 M, rating A
  - K' 5.4E-06, T 311.15 K, pH 7, I 1 M, rating A
  - K' 4.36E-06, T 311.15 K, pH 7, pMg 2, I 0.25 M, rating A
  - K' 2.64E-06, T 303.15 K, pH 7, I 0.25 M, rating A
  - K' 1.98E-06, T 298.15 K, pH 7, I 0.25 M, rating A
  - K' 5.53E-06, T 298.15 K, pH 6.98, I 0.25 M, rating A
  - K' 4.22E-06, T 298.15 K, pH 6.98, I 0.25 M, rating A
  - K' 4.19E-06, T 311.15 K, pH 7, pMg 2.52, I 0.25 M, rating A
  - K' 2.22E-05, T 298.15 K, pH 7.72, I 0.25 M, rating A
  - K' 5.44E-06, T 298.15 K, pH 6.98, I 0.25 M, rating A
  - K' 3.8E-06, T 311.15 K, pH 7, I 0.0595 M, rating A
  - K' 1.09E-06, T 298.15 K, pH 6.41, I 0.25 M, rating A
  - K' 4.19E-06, T 298.15 K, pH 6.98, I 0.25 M, rating A
(R)-glycerate(aq) + NAD(aq) = hydroxypyruvate(aq) + NADH(aq)
  Dawkins P.D.; Dickens F.; Biochem. J.; 94 353 (1965). Method: spectrophotometry. Buffer: Tris (0.17 mol dm-3) and hydrazine (0.13 mol dm-3).
  - K' 6.1E-05, T 298.15 K, pH 9, rating C

Thermodynamics of the reactions of glycerate dehydrogenase (EC 1.1.1.29), NIST TECRDB.